Reactions and enzymes of one metabolic pathway
1. UDP-alpha-D-glucose = UDP-alpha-D-galactose
   enzyme: UDP-glucosamine 4-epimerase (EC 5.1.3.16); UDP-glucose 4-epimerase (EC 5.1.3.2) [Homo sapiens GALE; Mus musculus Gale; Saccharomyces cerevisiae S288C GAL10; Escherichia coli K-12 galE; Arabidopsis thaliana UGE1, UGE2, UGE3, UGE4, UGE5; Bacillus subtilis subsp. subtilis str. 168 galE]; UDP-N-acetylglucosamine 4-epimerase (EC 5.1.3.7) [Homo sapiens GALE; Mus musculus Gale; Bacillus subtilis subsp. subtilis str. 168 galE]
   note: natural substrates
   ids: KEGG R00291; MetaCyc UDPGLUCEPIM-RXN; SABIO-RK 70,8974; BRENDA BR195
Gene names in square brackets are Swiss-Prot proteins with that EC number.

Pathway: colanic acid building blocks biosynthesis (MetaCyc pathway; reactions matched in BKMS-react)